Nicotinic Acids
organism not stated, Comparative Toxicogenomics Database, MeSH D009539

Effects on cell and tissue processes:
- Nicotinic Acids inhibits the reaction [IL2 protein results in increased cell population proliferation], in T-Lymphocytes, Cell Line (PMID 25655587)
